TARBP2
Type: protein
Organism: Homo sapiens
Identifier: Q15633
Protein name: RISC-loading complex subunit TARBP2

Curated causal relations that act on it:
AKT1 (RAC-alpha serine/threonine-protein kinase) up-regulates the activity of TARBP2 by phosphorylation at Ser283 (ILSLRSCsLGSLGAL), Ser286 (LRSCSLGsLGALGPA).
  Evidence (PMID 27407113; in vitro): We demonstrate that S6 kinases can phosphorylate the extended C-terminal domain of TRBP and interact with TRBP in situ in primary cells. TRBP serines 283/286 are essential for S6K-mediated TRBP phosphorylation, optimal expression of TRBP, and the S6K-TRBP interaction in human primary cells. In vitro kinase assays demonstrated that TRBP-D3 can be phosphorylated by S6K1, S6K2, but also AKT1 (Figure (Figure1C),1C),
  Evidence (PMID 27407113; in vitro): We demonstrate that S6 kinases can phosphorylate the extended C-terminal domain of TRBP and interact with TRBP in situ in primary cells. TRBP serines 283/286 are essential for S6K-mediated TRBP phosphorylation, optimal expression of TRBP, and the S6K-TRBP interaction in human primary cells.

RPS6KB1 (Ribosomal protein S6 kinase beta-1) up-regulates the activity of TARBP2 by phosphorylation at Ser283 (ILSLRSCsLGSLGAL), Ser286 (LRSCSLGsLGALGPA).
  Evidence (PMID 27407113; in vitro): We demonstrate that S6 kinases can phosphorylate the extended C-terminal domain of TRBP and interact with TRBP in situ in primary cells. TRBP serines 283/286 are essential for S6K-mediated TRBP phosphorylation, optimal expression of TRBP, and the S6K-TRBP interaction in human primary cells.

RPS6KB2 (Ribosomal protein S6 kinase beta-2) up-regulates the activity of TARBP2 by phosphorylation at Ser286 (LRSCSLGsLGALGPA), Ser283 (ILSLRSCsLGSLGAL).
  Evidence (PMID 27407113; in vitro): We demonstrate that S6 kinases can phosphorylate the extended C-terminal domain of TRBP and interact with TRBP in situ in primary cells. TRBP serines 283/286 are essential for S6K-mediated TRBP phosphorylation, optimal expression of TRBP, and the S6K-TRBP interaction in human primary cells.